Organism: Mus musculus
Assembly: Heterodimer

Components:
- Cdk5r2 (Cyclin-dependent kinase 5 activator 2, UniProt O35926), 1 copy
- Cdk5 (Cyclin-dependent kinase 5, UniProt P49615), 1 copy

EC: 2.7.11
Evidence: biological system reconstruction evidence based on inference from background scientific knowledge used in manual assertion (ECO:0005547)
References: PMID 18507738

Complex: Cyclin-dependent protein kinase 5 holoenzyme complex, p39 variant
Complex Portal accession: CPX-3145
Also called: CDK5-p39 complex; cyclin-dependent kinase 5 complex; Cyclin-dependent kinase 5/CDK5 activator 1; CDK5-CD5R2 complex

A proline-directed serine/threonine kinase complex that functions in neuronal activities unrelated to cell-cycle progression, including neuronal migration during the development of the central nervous system, dendritic spine morphogenesis, cortical lamination, fasciculation of axon fibres, synaptic activity, neuronal survival, and neuronal cell death in post-mitotic neurons. Phosphorylates cytoskeletal proteins. Predominantly found at the cytoplasmic side of the plasma membrane. Closely related to CDK5-p35 complex (CPX-3143). Unlike most CDKs, CDK5 is directly activated by the specific activators CDK5R1 (P61809) and CDK5R2 (O35926). Although cyclin I (Q9Z2V9) appears to be involved in the activation of CDK5 in the anti-apoptotic pathway (PMID:19729834) direct binding assays have yet to be published. A proteolytic variant p29-CDK5 akin to p25-CDK5 (CPX-3144) may also exist but experimental evidence is scarce.

Properties: Myristoylation on Gly2 regulates the membrane association of p39 and the N-terminal lysine cluster controls its trafficking to the plasma membrane. When p39 is not myristoylated, the Lys clusters appeared to function as nuclear localization signal (NLS).

Gene Ontology: cyclin-dependent protein kinase 5 holoenzyme complex (GO:0016533); regulation of neuron migration (GO:2001222); axonal fasciculation (GO:0007413); layer formation in cerebral cortex (GO:0021819); central nervous system neuron development (GO:0021954); regulation of neuron maturation (GO:0014041); regulation of circadian rhythm (GO:0042752); neuron development (GO:0048666); regulation of synaptic activity (GO:0060025); regulation of dendritic spine morphogenesis (GO:0061001); regulation of neuron death (GO:1901214); cyclin-dependent protein kinase holoenzyme complex (GO:0000307); cyclin-dependent protein serine/threonine kinase activity (GO:0004693)